Organism: Homo sapiens
Source: DIANA-TarBase

Experimentally supported targets (26):
BCR, BRD4, BTBD7, CREBBP, CSF3, DYRK1A, HIPK1, IER5, MIF, MLLT6, NCOR2, NUDT21, OGA, PPP3R1, PRKCSH, PSEN1, PSMD14, PTPN6, RBL2, RNF19A, SDCBP, SLC16A7, SLC7A5, SMTN, SPCS3,
TAOK1

microRNA: hsa-miR-139-3p
